EC 2.5.1.6: methionine adenosyltransferase (BRENDA) (part 1 of 6)
Reaction: ATP + L-methionine + H2O = phosphate + diphosphate + S-adenosyl-L-methionine
Class: Transferases > Transferring alkyl or aryl groups, other than methyl groups > Transferring alkyl or aryl groups, other than methyl groups (only sub-subclass identified to date)
Synonyms: adenosylmethionine synthetase, AdoMet synthase, AdoMet synthease, AdoMet synthetase, AdoMetS, ATP-methionine adenosyltransferase, ATP: L-methionine S-adenosyltransferase, EC 2.4.2.13, MAT, MAT I, MAT II, MAT III, MAT1A, MAT2, MAT2A, MAT2beta, MATalpha2, methionine adenosyl transferase 2A, methionine adenosyltransferase, methionine adenosyltransferase 2A, methionine adenosyltransferase 2beta, methionine adenosyltransferase II, methionine S-adenosyltransferase, methionine-activating enzyme, MetK, Mj-MAT, MJ1208, pDS16, PF1866, PfMAT, S-adenosyl-L-methionine synthetase, S-adenosyl-Lmethionine synthetase, S-adenosylmethionine synthase, S-adenosylmethionine synthetase, S-adenosylmethionine synthetase 1, S-adenosylmethionine synthetase 2, S-adenosylmethionine synthetase A, S-adenosylmethionine synthetase B, S-adenosylmethionine-L-synthetase, SAM synthase, SAM synthetase, SAM-s, SAMS, SAMS1, SAMS2, SMAT, SSO0199
BRENDA pathways: methionine metabolism; non-pathway related
KEGG pathways: Biosynthesis of secondary metabolites; Cysteine and methionine metabolism
MetaCyc pathways: 2'-deoxymugineic acid phytosiderophore biosynthesis; L-methionine degradation I (to L-homocysteine); S-adenosyl-L-methionine biosynthesis; S-adenosyl-L-methionine salvage I; S-adenosyl-L-methionine salvage II; ethene biosynthesis I (plants)

Cantoni, G.L.; Durell, J. Activation of methionine for transmethylation. The methionine-activating enzyme: studies on the mechanism of the reaction (1957), J. Biol. Chem., 225, 1033-1048.
Organisms: Oryctolagus cuniculus
Reaction and mechanism: ATP + L-methionine + H2O = phosphate + diphosphate + S-adenosyl-L-methionine (mechanism)
Natural substrates and products: ATP + L-methionine + H2O -> S-adenosyl-L-methionine + phosphate + diphosphate
Substrates and products: 2'-deoxy-ATP + L-methionine + H2O -> ?; 3'-deoxy-ATP + L-methionine + H2O -> ?
Source tissue: liver
pH optimum: 7-8
Purification: partial

Geller, A.M.; Kotb, M.Y.S.; Jernigan, H.M.; Kredich, N.M. Purification and properties of rat lens methionine adenosyltransferase (1986), Exp. Eye Res., 43, 997-1008.
Organisms: Rattus norvegicus
Natural substrates and products: ATP + L-methionine + H2O -> S-adenosyl-L-methionine + phosphate + diphosphate
Substrates and products: 2'-deoxy-ATP + L-methionine + H2O -> ?; 3'-deoxy-ATP + L-methionine + H2O -> ?
Metals and ions: K+ (activation at 25-50 mM); Mg2+ (optimal concentration at 10-20 mM); Mn2+ (optimal concentration at 2 mM)
Inhibitors (-): Dimethylsulfoxide; diphosphate (individually a weak inhibitor, in combination with phosphate there is a marked synergistic effect); K+ (above 50 mM); phosphate (individually a weak inhibitor, in combination with diphosphate there is a synergistic inhibitory effect)
KM: 0.08 mM for ATP
Source tissue: lens
Purification: partial

Aarnes, H. Partial purification and characterization of methionine adenosyltransferase from pea seedlings (1977), Plant Sci. Lett., 10, 381-390.
Organisms: Pisum sativum
Substrates and products: 2'-deoxy-ATP + L-methionine + H2O -> ?; 3'-deoxy-ATP + L-methionine + H2O -> ?; ATP + L-methionine + H2O -> S-adenosyl-L-methionine + phosphate + diphosphate; ATP + L-methionine + H2O -> phosphate + diphosphate + S-adenosyl-L-methionine; ATP + methionine + H2O -> S-adenosyl-L-methionine + phosphate + diphosphate
Metals and ions: K+; Mg2+; Mn2+; NH4+ (activity is dependent on both divalent Mg2+ or Mn2+ and monovalent cations NH4+ or K+)
Inhibitors (-): K+; S-adenosylmethionine
KM: 0.3 mM for MgATP2- (ATP in form of MgATP2-); 0.4 mM for methionine
Source tissue: shoot (green of 14-days old of seedlings)
Purification: partial

Tallan, H.H.; Cohen, P.A. Methionine adenosyltransferase: kinetic properties of human and rat liver enzymes (1976), Biochem. Med., 16, 234-250.
Organisms: Homo sapiens, Rattus norvegicus
Substrates and products: 2'-deoxy-ATP + L-methionine + H2O -> ? [Homo sapiens, Rattus norvegicus]; 3'-deoxy-ATP + L-methionine + H2O -> ? [Homo sapiens, Rattus norvegicus]; ATP + L-methionine + H2O -> S-adenosyl-L-methionine + phosphate + diphosphate [Homo sapiens, Rattus norvegicus]
Metals and ions: K+ (both Mg2+ and K+ required for full activity) [Homo sapiens, Rattus norvegicus]; Mg2+ (both Mg2+ and K+ required for full activity) [Homo sapiens, Rattus norvegicus]
Inhibitors (-): K+ [Homo sapiens, Rattus norvegicus]

Liau, M.C.; Lin, G.W.; Hurlbert, R.B. Partial purification and characterization of tumor and liver S-adenosylmethionine synthetases (1977), Cancer Res., 37, 427-435.
Organisms: Rattus norvegicus
Substrates and products: 2'-deoxy-ATP + L-methionine + H2O -> ?; 3'-deoxy-ATP + L-methionine + H2O -> ?; ATP + L-methionine + H2O -> S-adenosyl-L-methionine + phosphate + diphosphate
Activators (+): SH-reagents (liver enzyme: requirement, tumor enzyme: no requirement)
Source tissue: liver (two isofunctional forms with different Km values); Novikoff ascites tumor cell (a single form of enzyme)
Purification: partial

Sullivan, D.M.; Hoffman, J.L. Fractionation and kinetic properties of rat liver and kidney methionine adenosyltransferase isozymes (1983), Biochemistry, 22, 1636-1641.
Organisms: Rattus norvegicus
Protein: 3 isoenzymes: MAT-I, MAT-II, MAT-III
Substrates and products: 2'-deoxy-ATP + L-methionine + H2O -> ?; 3'-deoxy-ATP + L-methionine + H2O -> ?; ATP + L-methionine + H2O -> S-adenosyl-L-methionine + phosphate + diphosphate; ATP + methionine + H2O -> S-adenosyl-L-methionine + phosphate + diphosphate
Activators (+): Dimethylsulfoxide (activates isoform from kidney and isoform MAT-III from liver); S-adenosylmethionine (activation of rat liver MAT-III)
Inhibitors (-): Dimethylsulfoxide (weak inhibition of liver isoenzyme); S-adenosylmethionine (inhibition of rat kidney enzyme and rat liver MAT-II, weak inhibition of rat liver MAT-I)
KM: 0.0083 mM for methionine (MAT-II isoenzyme); 0.041 mM for L-methionine (MAT-I isoenzyme); 0.215 mM for L-methionine (MAT-III isoenzyme)
Source tissue: kidney; liver
Subunits: dimer (2 * 47000, MAT-III, SDS-PAGE)
Molecular weight: 47000 Da (2 * 47000, MAT-III, SDS-PAGE); 97000 Da (MAT-III, gel filtration); 120000 Da (MAT-II, isolated from kidney and liver, gel filtration); 208000 Da (MAT-I, gel filtration)
Purification: three isoforms: MAT-I, MAT-II and MAT-III, MAT-III to homogeneity

Hoffman, J.L. Fractionation of methionine adenosyltransferase isozymes (rat liver) (1983), Methods Enzymol., 94, 223-228.
Organisms: Rattus norvegicus
Protein: 3 isoenzymes: MAT-I, MAT-II, MAT-III
Natural substrates and products: ATP + L-methionine + H2O -> S-adenosyl-L-methionine + phosphate + diphosphate (the product S-adenosylmethionine is important as a direct metabolic donor of methyl and alpha-amino-n-butyryl groups)
Substrates and products: 2'-deoxy-ATP + L-methionine + H2O -> ?; 3'-deoxy-ATP + L-methionine + H2O -> ?; ATP + L-methionine + H2O -> S-adenosyl-L-methionine + phosphate + diphosphate
Activators (+): Dimethylsulfoxide (activates isoform from kidney and isoform MAT-III from liver); S-adenosylmethionine (activation of rat liver MAT-III)
Inhibitors (-): Dimethylsulfoxide (weak inhibition of liver isoenzyme); S-adenosylmethionine (inhibition of rat kidney enzyme and rat liver MAT-II, weak inhibition of rat liver MAT-I)
Source tissue: liver
Subunits: dimer (2 * 47000, MAT-III, SDS-PAGE)
Molecular weight: 47000 Da (2 * 47000, MAT-III, SDS-PAGE); 97000 Da; 120000 Da; 208000 Da
Temperature optimum: 37 °C (assay at)

Markham, G.D.; Hafner, E.W.; White Tabor, C.; Tabor, H. S-adenosylmethionine synthetase (methionine adenosyltransferase) (Escherichia coli) (1983), Methods Enzymol., 94, 219-222.
Organisms: Escherichia coli
Substrates and products: 2'-deoxy-ATP + L-methionine + H2O -> ?; 3'-deoxy-ATP + L-methionine + H2O -> ?; ATP + L-methionine + H2O -> S-adenosyl-L-methionine + phosphate + diphosphate; ATP can be substituted by 3'-deoxy-ATP,8-bromo-ATP, formycin triphosphate, adenyl-5'yl imidodiphosphate; tripolyphosphate + H2O -> diphosphate + phosphate (tripolyphosphatase activity)
Metals and ions: Co2+ (for maximal activation the cation concentration must be at least equal to ATP concentration); Mg2+ (cation concentration must be at least equal to ATP concentration for maximal activity); Mn2+ (for maximal activation the cation concentration must be at least equal to ATP concentration)
Inhibitors (-): Adenyl-5'-ylimidodiphosphate (competitive with ATP); diphosphate; phosphate; S-adenosylmethionine; S-carbamylcysteine (competitive with methionine); tripolyphosphate
Specific activity: 0.75 µmol/min/mg
Subunits: x * 43000
Molecular weight: 43000 Da (x * 43000); 180000 Da
pH optimum: 8 (assay at)
Temperature optimum: 25 °C (assay at)
Storage: -70°C, 5 mg/ml enzyme concentration
Purification: partial

Yarlett, N.; Garofalo, J.; Goldberg, B.; Ciminelli, M.A.; Ruggiero, V.; Sufrin, J.R.; Bacchi, C.J. S-adenosylmethionine synthetase in bloodstream Trypanosoma brucei (1993), Biochim. Biophys. Acta, 1181, 68-76.
Organisms: Trypanosoma brucei brucei
Natural substrates and products: ATP + L-methionine + H2O -> S-adenosyl-L-methionine + phosphate + diphosphate (used as aminopropyl group donor in synthesis of polyamines and is also the methyl group donor for most cellular methyltransferase reactions)
Substrates and products: 2'-deoxy-ATP + L-methionine + H2O -> ?; 3'-deoxy-ATP + L-methionine + H2O -> ?; ATP + L-ethionine + H2O -> S-adenosyl-L-ethionine + phosphate + diphosphate; ATP + L-methionine + H2O -> S-adenosyl-L-methionine + phosphate + diphosphate; ATP can be substituted by 3'-deoxy-ATP,8-bromo-ATP, formycin triphosphate, adenyl-5'yl imidodiphosphate; methionine can be substituted by selenomethionine, alpha-methyl-DL-methionine
Metals and ions: Mg2+ (absolute requirement); Mn2+ (can partially replace Mg2+ in activation, inhibition in presence of Mg2+); Na+ (slight activation in absence of Mg2+)
Inhibitors (-): cycloleucine; D-methionine; Dimethylsulfoxide; DL-Ethionine; L-2-Amino-4-methoxy-cis-but-3-enoic acid; Mg2+ (inhibitory above 8.5 mM); Mn2+ (inhibition in presence of Mg2+); Na+ (in presence of Mg2+); S-adenosyl-L-homocysteine; S-adenosylmethionine; seleno-L-methionine; Sodium diphosphate
Ki: 0.24 mM for S-adenosylmethionine; 0.4 mM for D-methionine; 0.51 mM for seleno-L-methionine; 0.71 mM for DL-Ethionine; 1.6 mM for Sodium diphosphate; 17 mM for cycloleucine; 250 mM for Na+ (in presence of Mg2+)
Specific activity: 0.00278 µmol/min/mg
Molecular weight: 145000 Da (gel filtration)
pH optimum: 9 (slight variation in activity between 8 and 10)
Temperature optimum: 37 °C (assay at)
Storage: -70°C, 63% loss of activity after 3 days
Purification: partial

Sufrin, J.R.; Lombardini, J.B.; Alks, V. Differential kinetic properties of L-2-amino-4-methylthio-cis-but-3-enoic acid, a methionine analog inhibitor of S-adenosylmethionine synthetase (1993), Biochim. Biophys. Acta, 1202, 87-91.
Organisms: Mus musculus
Protein: mouse, 2 isoenzymes: I and II
Natural substrates and products: ATP + L-methionine + H2O -> S-adenosyl-L-methionine + phosphate + diphosphate (methyl donor in transmethylation reactions and as propylamine donor for polyamine biosynthesis)
Substrates and products: 2'-deoxy-ATP + L-methionine + H2O -> ?; 3'-deoxy-ATP + L-methionine + H2O -> ?; ATP + L-methionine + H2O -> S-adenosyl-L-methionine + phosphate + diphosphate
Inhibitors (-): L-2-Amino-4-methoxy-cis-but-3-enoic acid; L-2-Amino-4-methylthio-cis-but-3-enoic acid
Ki: 0.0031 mM for L-2-Amino-4-methoxy-cis-but-3-enoic acid (isoenzyme II); 0.0057 mM for L-2-Amino-4-methylthio-cis-but-3-enoic acid (isoenzyme II); 0.0063 mM for L-2-Amino-4-methoxy-cis-but-3-enoic acid (isoenzyme I); 0.021 mM for L-2-Amino-4-methylthio-cis-but-3-enoic acid (isoenzyme I)
Source tissue: ascites (L1210 cell line, two isoenzymes)
Purification: two isoenzymes: I and II

Porcelli, M.; Cacciapuoti, G.; Carteni-Farina, M.; Gambacorta, A. S-adenosylmethionine synthetase in the thermophilic archaebacterium Sulfolobus solfataricus. Purification and characterization of two isoforms (1988), Eur. J. Biochem., 177, 273-280.
Organisms: Saccharolobus solfataricus
Protein: 2 forms: A and B
Natural substrates and products: ATP + L-methionine + H2O -> S-adenosyl-L-methionine + phosphate + diphosphate
Substrates and products: 2'-deoxy-ATP + L-methionine + H2O -> ?; 3'-deoxy-ATP + L-methionine + H2O -> ?; ATP + L-methionine + H2O -> phosphate + diphosphate + S-adenosyl-L-methionine; S-adenosylmethionine synthetase A exhibits tripolyphosphatase activity; S-adenosylmethionine synthetase B exhibits tripolyphosphatase activity; tripolyphosphate + H2O -> diphosphate + phosphate (tripolyphosphatase activity)
Metals and ions: Co2+ (can replace Mg2+ with lower relative activity); Co2+ (can replace Mg2+ with a lower relative activity, S-adenosylmethionine synthetase B); Mg2+ (maximal activation at 40 mM); Mg2+ (S-adenosylmethionine synthetase A is absolutely dependent upon the presence of Mg2+, suggesting that a Mg-ATP complex functions as substrate. Maximal activity is obtained at an Mg2+ concentration of 40 mM with 10 mM ATP. 30% of the maximal reaction rate is observable at equimolar concentrations of ATP and Mg2+ (10 mM)); Mg2+ (S-adenosylmethionine synthetase B is absolutely dependent upon the presence of Mg2+, suggesting that a Mg-ATP complex functions as substrate. Maximal activity is obtained at an Mg2+ concentration of 40 mM with 10 mM ATP. 30% of the maximal reaction rate is observable at equimolar concentrations of ATP and Mg2+ (10 mM)); Mn2+ (can replace Mg2+ with lower relative activity); Mn2+ (can replace Mg2+ with a lower relative activity, S-adenosylmethionine synthetase A); Mn2+ (can replace Mg2+ with a lower relative activity, S-adenosylmethionine synthetase B)
Activators (+): no requirement for reducing agents; S-adenosylmethionine (activates the tripolyphosphatase activity of A isoform)
Inhibitors (-): CTP (20 mM, 37% inhibition, S-adenosylmethionine synthetase B; 20 mM, 40% inhibition, S-adenosylmethionine synthetase A); cycloleucine (25 mM, 56% inhibition, S-adenosylmethionine synthetase A; inhibits only at sub saturating concentrations of methionine); diphosphate (20 mM, 30% inhibition, S-adenosylmethionine synthetase A; 20 mM, 49% inhibition, S-adenosylmethionine synthetase B); GTP (20 mM, 50% inhibition, S-adenosylmethionine synthetase B; 20 mM, 56% inhibition, S-adenosylmethionine synthetase A); S-adenosyl(5')-3-methylthiopropylamine does not inhibit; phosphate (10 mM, 19% inhibition, S-adenosylmethionine synthetase B; 10 mM, 45% inhibition, S-adenosylmethionine synthetase A); S-adenosyl-L-homocysteine (not inhibitory); S-adenosylmethionine (inhibits the A form but not the B form; non-competitive, S-adenosylmethionine synthetase A; slight inhibition of S-adenosylmethionine synthetase B); Tetrapolyphosphate (10 mM, 40% inhibition, S-adenosylmethionine synthetase B; 10 mM, 50% inhibition, S-adenosylmethionine synthetase A); tripolyphosphate (1.0 mM, 57% inhibition, S-adenosylmethionine synthetase A; 1.0 mM, 62% inhibition, S-adenosylmethionine synthetase B); UTP
Ki: 0.05 mM for S-adenosylmethionine (inhibits the A isoform); 0.05 mM for S-adenosylmethionine (S-adenosylmethionine synthetase A)
KM: 0.01 mM for L-methionine (isoenzyme A); 0.01 mM for L-methionine (S-adenosylmethionine synthetase A); 0.02 mM for L-methionine (isoenzyme B); 0.024 mM for L-methionine (S-adenosylmethionine synthetase B); 0.05 mM for ATP (isoenzyme A); 0.065 mM for ATP (S-adenosylmethionine synthetase A); 0.15 mM for ATP (isoenzyme B); 0.156 mM for ATP (S-adenosylmethionine synthetase B)
Specific activity: 0.065 µmol/min/mg (S-adenosylmethionine synthetase B); 0.138 µmol/min/mg (S-adenosylmethionine synthetase A)
Localisation: cytosol; cytosol (S-adenosylmethionine synthetase A); cytosol (S-adenosylmethionine synthetase B)
Molecular weight: 75000 Da (isoenzyme B, gel filtration); 75000 Da (S-adenosylmethionine synthetase B, gel filtration); 180000 Da (isoenzyme A, gel filtration); 180000 Da (S-adenosylmethionine synthetase A, gel filtration)
pH optimum: 8.1; 8.1 (S-adenosylmethionine synthetase A); 8.1 (S-adenosylmethionine synthetase B)
pH range: 7.2-9.3 (about 50% of activity maximum at pH 7.2 and 9.3); 7.2-9.3 (50% of maximal activity at pH 7.2 and at pH 9.3, S-adenosylmethionine synthetase A); 7.2-9.3 (50% of maximal activity at pH 7.2 and at pH 9.3, S-adenosylmethionine synthetase B)
Temperature optimum: 90 °C; 90 °C (S-adenosylmethionine synthetase A)
Temperature range: 75-110 °C (about 50% of activity maximum at 75°C and 110°C); 75-110 °C (50% of maximal activity at 75°C and at 110°C)
Thermal stability: preincubation with ATP protects against thermal inactivation; 100 °C (30 min, 90% loss of activity); 100 °C (more than 80% activity is retained in the presence of 10 mM ATP at 100°C for 30 min. GTP, ADP, AMP and methionine do not exert any protective effect, S-adenosylmethionine synthetase A)
Stability: ATP, preincubation protects against thermal inactivation; glycerol, 10% stabilizes
Storage: -20°C, partially purified isoenzymes, 10 mM Tris/HCl, pH 8, stable for 4 weeks; -20°C, pH 8, 10 mM Tris/HCl buffer, partially purified S-adenosylmethionine synthetase A is stable for four weeks; -20°C, pH 8, 10 mM Tris/HCl buffer, partially purified S-adenosylmethionine synthetase B is stable for four weeks; 4°C, isoenzyme A and B are spontaneously inactivated in 1 month and 1 week, respectively, in presence of glycerol stability increases up to 90%; 4°C, S-adenosylmethionine synthetase is spontaneously inactivated in 1 month, S-adenosylmethionine synthetase A; 4°C, S-adenosylmethionine synthetase is spontaneously inactivated in 1 week; are stable in buffer A at
Purification: partial, S-adenosylmethionine synthetase B; two isoforms: A and B
Names used: S-adenosylmethionine synthetase A; S-adenosylmethionine synthetase B

Gilliland, G.L.; Markham, G.D.; Davies, D.R. S-adenosylmethionine synthetase from Escherichia coli. Crystallization and preliminary X-ray diffraction studies (1983), J. Biol. Chem., 258, 6963-6964.
Organisms: Escherichia coli
Substrates and products: 2'-deoxy-ATP + L-methionine + H2O -> ?; 3'-deoxy-ATP + L-methionine + H2O -> ?; ATP + L-methionine + H2O -> S-adenosyl-L-methionine + phosphate + diphosphate
Molecular weight: 180000 Da (X-ray crystallography)
Crystal structure: method of vapor diffusion, hexagonal bipiramid crystals in the presence of Mg2+ and diphosphate

Chou, T.C.; Talalay, P. Inhibition of ATP: L-methionine S-adenosyltransferase of bakers yeast by structural analogues of ATP (1973), Biochim. Biophys. Acta, 321, 467-474.
Organisms: Saccharomyces cerevisiae
Substrates and products: 2'-deoxy-ATP + L-methionine + H2O -> ? (completely specific for ATP); 3'-deoxy-ATP + L-methionine + H2O -> ? (completely specific for ATP); ATP + L-methionine + H2O -> S-adenosyl-L-methionine + phosphate + diphosphate (completely specific for ATP)
Inhibitors (-): alpha,beta-methylene-adenosine tetraphosphate; alpha,beta-methylene-ATP; beta,gamma-methylene-ATP; CTP; dGTP; diphosphate; GDP; GTP; phosphate; Tetrapolyphosphate; tripolyphosphate; TTP; UTP
Ki: Ki values for several phosphonate analogues and nucleotides; 0.05 mM for tripolyphosphate; 0.18 mM for Tetrapolyphosphate

Chou, T.C.; Talalay, P. The mechanism of S-adenosyl-L-methionine synthesis by purified preparations of bakers yeast (1972), Biochemistry, 11, 1065-1073.
Organisms: Saccharomyces cerevisiae
Substrates and products: 2'-deoxy-ATP + L-methionine + H2O -> ?; 3'-deoxy-ATP + L-methionine + H2O -> ?; ATP + L-methionine + H2O -> S-adenosyl-L-methionine + phosphate + diphosphate; tripolyphosphate + H2O -> diphosphate + phosphate (tripolyphosphatase activity)
Inhibitors (-): 1-aminocyclopentanecarboxylic acid; DL-2-Amino-trans-4-hexenoic acid; GTP; L-2-Amino-4-hexynoic acid; S-Trifluoromethyl-L-homocysteine
Ki: Ki values for several phosphonate analogues and nucleotides
Temperature optimum: 37 °C (assay at)

Kotb, M.; Kredich, N.M. S-Adenosylmethionine synthetase from human lymphocytes. Purification and characterization (1985), J. Biol. Chem., 260, 3923-3930.
Organisms: Homo sapiens
Reaction and mechanism: ATP + L-methionine + H2O = phosphate + diphosphate + S-adenosyl-L-methionine (steady state ordered Bi Ter mechanism with ATP adding before L-methionine and S-adenosylmethionine being the first product released, random release of phosphate and diphosphate)
Substrates and products: 2'-deoxy-ATP + L-methionine + H2O -> ?; 3'-deoxy-ATP + L-methionine + H2O -> ?; ATP + L-methionine + H2O -> S-adenosyl-L-methionine + phosphate + diphosphate; tripolyphosphate + H2O -> diphosphate + phosphate (tripolyphosphatase activity)
Metals and ions: Mg2+ (Mg2+ in excess of that bound to ATP and EDTA is required for optimal activity)
Inhibitors (-): ATP; Dimethylsulfoxide; diphosphate; L-methionine; overview of the regulatory properties, effect of L-methionine analogues and influence of L-methionine concentration on activating and inhibiting effects, effect of tripolyphosphate and p-hydroxymercuribenzoate; p-chloromercuribenzoate; phosphate; S-adenosylmethionine (non competitive with ATP at low methionine concentration); tripolyphosphate (competitive with ATP and non competitive with L-methionine)
KM: 0.031 mM for ATP; 3.3 mM for L-methionine
Specific activity: 12.2 µmol/min/mg
Source tissue: lymphocyte (from chronic leukemia cells)
Subunits: tetramer (heterotetramer with subunit composition alpha-alpha'-beta2, alpha2beta2 or alpha'2beta2, where alpha, alpha', and beta are chains of molecular weight 53000, 51000 and 38000)
Molecular weight: 185000 Da (equilibrium sedimentation studies)
pH range: 7.5-8.5
Temperature optimum: 37 °C (assay at)
Thermal stability: 22 °C (stable for several hours, if protein concentration is above 0.1 mg/ml and ionic strength is at least 50 mM)
Storage: -70°C, less than 10% loss of activity after 3 months

Cabrero, C.; Puerta, J.; Alemany, S. Purification and comparison of two forms of S-adenosyl-L-methionine synthetase from rat liver (1987), Eur. J. Biochem., 170, 299-304.
Organisms: Rattus norvegicus
Protein: 2 forms: high-MW form and low-MW form
Substrates and products: 2'-deoxy-ATP + L-methionine + H2O -> ?; 3'-deoxy-ATP + L-methionine + H2O -> ?; ATP + L-methionine + H2O -> S-adenosyl-L-methionine + phosphate + diphosphate
Activators (+): S-adenosylmethionine (below 0.3 mM activates low-MW isoenzyme)
Inhibitors (-): diphosphate (inhibits high-MW isoenzyme, no effect on low-MW enzyme); S-adenosylmethionine (above 0.3 mM inhibits both high-MW and low-MW isoenzymes)
Specific activity: 0.28 µmol/min/mg (low-MW isozyme); 4.61 µmol/min/mg (high-MW isozyme)
Localisation: cytosol
Source tissue: liver
Subunits: dimer (2 * 47000, low-MW isoenzyme, SDS-PAGE); tetramer (4 * 48500, high-MW isoenzyme, SDS-PAGE)
Molecular weight: 47000 Da (2 * 47000, low-MW isoenzyme, SDS-PAGE); 48500 Da (4 * 48500, high-MW isoenzyme, SDS-PAGE); 110000 Da (low-MW isoenzyme, gel filtration); 210000 Da (high-MW isoenzyme, gel filtration)
Purification: 2 forms: high-MW form and low-MW form

Okada, G.; Teraoka, H.; Tsukada, K. Multiple species of mammalian S-adenosylmethionine synthetase. Partial purification and characterization (1981), Biochemistry, 20, 934-940.
Organisms: Rattus norvegicus
Substrates and products: 2'-deoxy-ATP + L-methionine + H2O -> ?; 3'-deoxy-ATP + L-methionine + H2O -> ?; ATP + L-methionine + H2O -> S-adenosyl-L-methionine + phosphate + diphosphate
Metals and ions: K+ (absolute requirement, cannot be replaced by Na+); Mg2+ (absolute requirement, cannot be replaced by Mn2+)
Activators (+): Dimethylsulfoxide (activates alpha and beta isoenzymes from liver); dithiothreitol (required for alpha and beta isoenzymes activity, not required for gamma enzyme); glycerol (activates rat liver isoenzymes alpha and beta); tripolyphosphates (activation or inhibition, depending on isoenzyme, S-adenosylmethionine and tripolyphosphate concentration)
Inhibitors (-): Dimethylsulfoxide (slight inhibition of gamma isoenzyme from kidney); glycerol (inhibits kidney isoenzyme gamma); p-chloromercuribenzoate (alpha and beta isoenzymes completely inhibited, gamma isoenzyme slightly inhibited); tripolyphosphate (activation or inhibition, depending on isoenzyme, S-adenosylmethionine and tripolyphosphate concentration)
Specific activity: 3 µmol/min/mg (beta isoenzyme from liver); 7.5 µmol/min/mg (alpha isoenzyme from liver); 39 µmol/min/mg (gamma isoenzyme from liver)
Localisation: cytosol
Source tissue: kidney (gamma isoenzyme in kidney enzyme); liver (alpha and beta isozymes)
Molecular weight: 160000 Da (beta isoenzyme from liver, gel filtration); 190000 Da (gamma isoenzyme from kidney, gel filtration); 210000 Da (alpha isoenzyme, gel filtration)
pH range: 7.5-9.5 (about 70-80% of maximal activity at pH 7.5 and 9.5)
Storage: 0°C, 50 mM Tris/HCl, pH 7.8, 20% v/v glycerol, 0.2 mM DTT, 0.1 mM EDTA, 10 mM MgCl2, 0.1 M KCl, partially purified liver enzymes stable for at least 1 month
Purification: gamma isoenzyme from kidney

Chiang, P.K.; Cantoni, G.L. Activation of methionine for transmethylation. Purification of the S-adenosylmethionine synthetase of bakers yeast and its separation into two forms (1977), J. Biol. Chem., 252, 4506-4513.
Organisms: Saccharomyces cerevisiae
Protein: 2 forms: I and II
Substrates and products: 2'-deoxy-ATP + L-methionine + H2O -> ?; 3'-deoxy-ATP + L-methionine + H2O -> ?; ATP + L-ethionine + H2O -> S-adenosyl-L-ethionine + phosphate + diphosphate; ATP + L-methionine + H2O -> S-adenosyl-L-methionine + phosphate + diphosphate; tripolyphosphate + H2O -> diphosphate + phosphate (tripolyphosphatase activity); tripolyphosphate + H2O -> diphosphate + phosphate (two isoenzymes with different behavior on exogenous S-adenosylmethionine addition)
Specific activity: 11 µmol/min/mg (isoenzyme II); 18.7 µmol/min/mg (isoenzyme I)
Subunits: dimer (1 * 55000 + 1 * 60000, SDS-PAGE)
Molecular weight: 55000 Da (1 * 55000 + 1 * 60000, SDS-PAGE); 60000 Da (1 * 55000 + 1 * 60000, SDS-PAGE); 110000 Da (forms I and II, gel filtration)
Purification: partial, two forms: I and II

Markham, G.D.; Hafner, E.W.; White Tabor, C.; Tabor, H. S-Adenosylmethionine synthetase from Escherichia coli (1980), J. Biol. Chem., 255, 9082-9092.
Organisms: Escherichia coli
Substrates and products: 2'-deoxy-ATP + L-methionine + H2O -> ?; 3'-deoxy-ATP + L-methionine + H2O -> ?; ATP + L-methionine + H2O -> S-adenosyl-L-methionine + phosphate + diphosphate; ATP can be substituted by 3'-deoxy-ATP,8-bromo-ATP, formycin triphosphate, adenyl-5'yl imidodiphosphate; tripolyphosphate + H2O -> diphosphate + phosphate (tripolyphosphatase activity)
Metals and ions: Co2+; Cs+; K+; Li+; Mg2+ (cation concentration must be at least equal to ATP concentration for maximal activity); Mn2+; divalent cations are required for tripolyphosphatase activity; Na+; NH4+; Tl+
Activators (+): S-adenosylmethionine (enhances tripolyphosphatase activity)
Inhibitors (-): Adenyl-5'-ylimidodiphosphate (competitive with ATP); diphosphate; GTP; phosphate; S-adenosylmethionine; S-carbamylcysteine (competitive with methionine); tripolyphosphate (competitive with ATP)
Specific activity: 0.0022 µmol/min/mg
Subunits: tetramer (4 * 43000, SDS-PAGE)
Molecular weight: 43000 Da (4 * 43000, SDS-PAGE); 180000 Da (gel filtration)

Mitsui, K.i.; Teraoka, H.; Tsukada, K. Complete purification and immunochemical analysis of S-adenosylmethionine synthetase from bovine brain (1988), J. Biol. Chem., 263, 11211-11216.
Organisms: Bos taurus
Protein: bovine
Substrates and products: 2'-deoxy-ATP + L-methionine + H2O -> ?; 3'-deoxy-ATP + L-methionine + H2O -> ?; ATP + L-methionine + H2O -> S-adenosyl-L-methionine + phosphate + diphosphate
Metals and ions: Mg2+
Inhibitors (-): tripolyphosphate
KM: 0.01 mM for L-methionine; 0.05 mM for ATP
Specific activity: 12.4 µmol/min/mg
Source tissue: brain
Subunits: x * 48000 + x * 38000, SDS-PAGE
Molecular weight: 38000 Da (x * 48000 + x * 38000, SDS-PAGE); 48000 Da (x * 48000 + x * 38000, SDS-PAGE); 160000 Da (gel filtration)
Storage: 2°C, stable for at least 2 months
Purification: partial

Suman, Y.; Shimizu, K.; Tsukada, K. Isozymes of S-adenosylmethionine synthetase from rat liver: isolation and characterization (1986), J. Biochem., 100, 67-75.
Organisms: Rattus norvegicus
Substrates and products: 2'-deoxy-ATP + L-methionine + H2O -> ?; 3'-deoxy-ATP + L-methionine + H2O -> ?; ATP + L-methionine + H2O -> S-adenosyl-L-methionine + phosphate + diphosphate; ATP + methionine + H2O -> S-adenosyl-L-methionine + phosphate + diphosphate
Metals and ions: Mg2+
Activators (+): Dimethylsulfoxide (activates the beta isozyme from liver 13-15fold); Dimethylsulfoxide (weak activation of the alpha isozyme from liver)
Inhibitors (-): Dimethylsulfoxide
KM: 0.002 mM for ATP (beta form from liver); 0.005 mM for ATP (alpha form from liver); 0.006 mM for Mg2+ (alpha form from liver); 0.007 mM for Mg2+ (beta form from liver); 0.017 mM for L-methionine (alpha form from liver); 0.5 mM for methionine (beta form from liver)
Specific activity: 32.75 µmol/min/mg (beta form from liver); 78.24 µmol/min/mg (alpha form from liver)
Source tissue: liver (two isofunctional forms with different Km values); liver (alpha and beta isozymes)
Subunits: dimer (2 * 48000, beta isoenzyme from liver, SDS-PAGE); tetramer (4 * 48000, alpha isoenzyme from liver, SDS-PAGE)
Molecular weight: 48000 Da (2 * 48000, beta isoenzyme from liver, SDS-PAGE); 48000 Da (4 * 48000, alpha isoenzyme from liver, SDS-PAGE); 100000 Da (beta isoenzyme from liver, gel filtration); 200000 Da (alpha isoenzyme from liver, gel filtration)
Purification: alpha isozyme from liver using immunoaffinity chromatography; beta isoenzyme from liver using several chromatographic steps

Langkamp-Henken, B.; Geller, A.M.; LeGros, H.L., Jr.; Price, J.O.; De la Rosa, J.; Kotb, M. Characterization of distinct forms of methionine adenosyltransferase in nucleated, and mature human erythrocytes and erythroleukemic cells (1994), Biochim. Biophys. Acta, 1201, 397-404.
Organisms: Homo sapiens
Substrates and products: ATP + L-methionine + H2O -> S-adenosyl-L-methionine + phosphate + diphosphate
KM: 0.0075 mM for L-methionine (erythrocyte extract, alpha and beta subunit); 0.0125 mM for L-methionine (erythrocyte extract, alpha subunit); 0.015 mM for L-methionine (endogenous MAT II); 0.022 mM for L-methionine (crude extract); 0.022-0.024 mM for L-methionine (ro subunit)
Specific activity: 0.0002 µmol/min/mg (activity Peak II, adult erythrocytes)
Source tissue: erythrocyte; erythroleukemia cell
Subunits: ro subunit may exist in a monomeric or polymeric form
Molecular weight: 32500 Da (beta subunit, gel filtration); 53000 Da (alpha subunit, gel filtration); 60000 Da (isoenzyme ro, Peak I, gel filtration)
Purification: partial on DEAE-cellulose, two peaks of activity: peak I contains ro isoform and peak II contains subunits alpha and beta

De La Rosa, J.; Ostrowski, J.; Hryniewicz, M.M.; Kredich, N.M.; Kotb, M.; LeGros, H.L., Jr.; Valentine, M.; Geller, A.M. Chromosomal localization and catalytic properties of the recombinant alpha subunit of human lymphocyte methionine adenosyltransferase (1995), J. Biol. Chem., 270, 21860-21868.
Organisms: Homo sapiens
Substrates and products: ATP + L-methionine + H2O -> S-adenosyl-L-methionine + phosphate + diphosphate
KM: 0.06 mM for L-methionine (uninduced E. coli NM522 strain extract alpha subunit at low L-methionine concentrations); 0.08 mM for L-methionine (induced E. coli NM522 strain extract alpha subunit at low L-methionine concentrations and uninduced E. coli NM522 strain extract alpha subunit at high L-methionine concentrations); 0.2 mM for L-methionine (induced E. coli NM522 strain extract alpha subunit at high L-methionine concentrations)
Source tissue: lymphocyte
Subunits: alpha subunit from human kidney and normal or malignant lymphocytes is identical. Alpha subunit expressed in human liver. Alpha subunit is the catalytic subunit whereas beta subunit may have a regulatory function
Molecular weight: 51000 Da (expression of the alpha subunit in E. coli, gel filtration); 53000 Da (expression of the alpha subunit in E. coli, gel filtration)
Cloning: alpha subunit expressed in Escherichia coli NM522 strain